cellulose biosynthesis

2 reactions in ModelSEED biochemistry, ordered through shared intermediates.

1. UDP-glucose:glycogen 4-alpha-D-glucosyltransferase (rxn05800): UDP => UDP-glucose. EC 2.4.1.11, 2.4.1.12, 2.4.1.168, 2.4.1.183, 2.4.1.34; dG'0 -59.7 +/- 1.6 kcal/mol (dGPredictor)
2. UDP-glycogen synthase (rxn17379): UDP => UDP-GLUCOSE. EC 2.4.1.11, 2.4.1.12, 2.4.1.168, 2.4.1.34; dG'0 -60.5 +/- 1.8 kcal/mol (dGPredictor)

Classes: Glycogen and Starch Biosynthesis; Polysaccharide Biosynthesis; Glycan Biosynthesis; Cell Structure Biosynthesis; Glycan Pathways; Carbohydrate Biosynthesis

Contained in: Primary Cell Wall; glycogen biosynthesis II (from UDP-D-Glucose); xyloglucan biosynthesis; Secondary Cell Wall; Plant Cell Structures